MNXR188860: Sulfolipid synthase (18:1(11Z)/16:0)

Reaction: UDP (MNXM1102128) + Sulfoquinovosyldiacylglycerol (1-(11Z)-octadecenoyl,2-hexadecanoyl, 18:1(11Z)/16:0) (MNXM146312) = 1,2-Diacyl-sn-glycerol (1-(11Z)-octadecenoyl,2-hexadecanoyl, 18:1(11Z)/16:0) (MNXM147342) + UDP-alpha-D-6-sulfoquinovose (MNXM3379)
Not balanced or not checked.
Compounds:
- UDP (MNXM1102128; chebi:58223), C9H11N2O12P2, charge -3, SMILES O=C1C=CN([C@@H]2O[C@H](COP(=O)([O-])OP(=O)([O-])[O-])[C@@H](O)[C@H]2O)C(=O)N1
- Sulfoquinovosyldiacylglycerol (1-(11Z)-octadecenoyl,2-hexadecanoyl, 18:1(11Z)/16:0) (MNXM146312; biggM:sqdg18111Z160)
- 1,2-Diacyl-sn-glycerol (1-(11Z)-octadecenoyl,2-hexadecanoyl, 18:1(11Z)/16:0) (MNXM147342; biggM:12dgr18111Z160)
- UDP-alpha-D-6-sulfoquinovose (MNXM3379; chebi:60009), C15H21N2O19P2S, charge -3, SMILES O=C1C=CN([C@@H]2O[C@H](COP(=O)([O-])OP(=O)([O-])O[C@H]3O[C@H](CS(=O)(=O)[O-])[C@@H](O)[C@H](O)[C@H]3O)[C@@H](O)[C@H]2O)C(=O)N1

The same reaction in each source database:
- BiGG SQDGS18111Z160 (Sulfolipid synthase (18:1(11Z)/16:0)): H+ + Sulfoquinovosyldiacylglycerol (1-(11Z)-octadecenoyl,2-hexadecanoyl, 18:1(11Z)/16:0) + UDP C9H11N2O12P2 = 1,2-Diacyl-sn-glycerol (1-(11Z)-octadecenoyl,2-hexadecanoyl, 18:1(11Z)/16:0) + UDP-6-sulfoquinovose
- ModelSEED rxn35089 (sulfolipid synthase (18:1(11Z)/16:0); R_SQDGS18111Z160): UDP-6-sulfoquinovose + 1,2-Diacyl-sn-glycerol (1-(11Z)-octadecenoyl,2-hexadecanoyl, 18:1(11Z)/16:0) = UDP + H+ + Sulfoquinovosyldiacylglycerol (1-(11Z)-octadecenoyl,2-hexadecanoyl, 18:1(11Z)/16:0)
